# N-[2-(4-Chloro-phenyl)-acetyl]-N'-(4,7-dimethyl-quinazolin-2-yl)-guanidine
KEGG compound C11562

Properties
- Formula: C19H18ClN5O
- Exact mass: 367.12
- Mol weight: 367.8321

Cross-references
- PubChem: 13727
- ChEBI: 138849
- NIKKAJI: J1.679.143A
